Pathway: L-lysine biosynthesis via DAP pathway
Organism: Ectopseudomonas mendocina (strain ymp) (Pseudomonas mendocina)

Class: Amino-acid biosynthesis

Sub-pathway: (S)-tetrahydrodipicolinate from L-aspartate
Step 3 of 4: 4-hydroxy-tetrahydrodipicolinate synthase, gene dapA (Pmen_1663), UniProt A4XSW1, EC 4.3.3.7
  L-aspartate 4-semialdehyde + pyruvate = (2S,4S)-4-hydroxy-2,3,4,5-tetrahydrodipicolinate + H2O + H(+) [RHEA:34171]
  Location: Cytoplasm
  Evidence for the pathway: by sequence model
Step 4 of 4: 4-hydroxy-tetrahydrodipicolinate reductase, gene dapB (Pmen_3622), UniProt A4XYF4, EC 1.17.1.8
  (S)-2,3,4,5-tetrahydrodipicolinate + NAD(+) + H2O = (2S,4S)-4-hydroxy-2,3,4,5-tetrahydrodipicolinate + NADH + H(+) [RHEA:35323]
  (S)-2,3,4,5-tetrahydrodipicolinate + NADP(+) + H2O = (2S,4S)-4-hydroxy-2,3,4,5-tetrahydrodipicolinate + NADPH + H(+) [RHEA:35331]
  Location: Cytoplasm
  Evidence for the pathway: by sequence model

Sub-pathway: LL-2,6-diaminopimelate from (S)-tetrahydrodipicolinate (succinylase route)
Step 3 of 3: Succinyl-diaminopimelate desuccinylase, gene dapE (Pmen_3066), UniProt A4XWV4, EC 3.5.1.18
  N-succinyl-(2S,6S)-2,6-diaminopimelate + H2O = (2S,6S)-2,6-diaminopimelate + succinate [RHEA:22608]
  Cofactors: Zn(2+), Co(2+)
  Function: Catalyzes the hydrolysis of N-succinyl-L,L-diaminopimelic acid (SDAP), forming succinate and LL-2,6-diaminopimelate (DAP), an intermediate involved in the bacterial biosynthesis of lysine and meso-diaminopimelic acid, an essential component of bacterial cell walls.
  Evidence for the pathway: by sequence model

Sub-pathway: DL-2,6-diaminopimelate from LL-2,6-diaminopimelate
Step 1 of 1: Diaminopimelate epimerase, gene dapF (Pmen_0266), UniProt A4XNX4, EC 5.1.1.7
  (2S,6S)-2,6-diaminopimelate = meso-2,6-diaminopimelate [RHEA:15393]
  Location: Cytoplasm
  Evidence for the pathway: by sequence model
